Organism: Arabidopsis thaliana
Source: AGRIS AtRegNet

Targets (1):
- CYP98A3 (AT2G40890), cytochrome P450, family 98, subfamily A, polypeptide 3: direct, PMID 25533953

Regulon: AT5G01380 regulon
Regulator gene: Homeodomain-like superfamily protein
